Etiocholanolone
Mus musculus, Comparative Toxicogenomics Database, MeSH D005043

Interactions in context:
- AKR1D1 protein alternative form results in increased chemical synthesis of Etiocholanolone (PMID 30928400)
- [AKR1D1 protein alternative form results in increased metabolism of androstane-3,17-dione] which results in increased chemical synthesis of Etiocholanolone (PMID 30928400)
- [AKR1D1 protein alternative form results in increased reduction of Androstenedione] which results in increased chemical synthesis of Etiocholanolone (PMID 30928400)
- AKR1D1 protein results in increased chemical synthesis of Etiocholanolone (PMID 30928400)
- [AKR1D1 protein results in increased metabolism of androstane-3,17-dione] which results in increased chemical synthesis of Etiocholanolone (PMID 30928400)
- [AKR1D1 protein results in increased reduction of Androstenedione] which results in increased chemical synthesis of Etiocholanolone (PMID 30928400)
